MNXR160710: Phycoerythrobilin:ferredoxin oxidoreductase

Reaction: 15,16-Dihydrobiliverdin (MNXM1092861) + 2 a reduced ferredoxin [iron-sulfur] cluster (MNXM169) = (3Z)-Phycoerythrobilin (MNXM1094005) + 2 an oxidized ferredoxin [iron-sulfur] cluster (MNXM178)
Not balanced or not checked.
Compounds:
- 15,16-Dihydrobiliverdin (MNXM1092861; biggM:dhbiliverd)
- a reduced ferredoxin [iron-sulfur] cluster (MNXM169; metacycM:Reduced-ferredoxins), Fe2S2*8, charge 1, SMILES [*][*][Fe+2]1([*][*])[S-2][Fe+3]([*][*])([*][*])[S-2]1
- (3Z)-Phycoerythrobilin (MNXM1094005; biggM:phyebilin)
- an oxidized ferredoxin [iron-sulfur] cluster (MNXM178; metacycM:Oxidized-ferredoxins), Fe2S2*8, charge 2, SMILES [*][*][Fe+3]1([*][*])[S-2][Fe+3]([*][*])([*][*])[S-2]1

The same reaction in each source database:
- BiGG PHYEBILIN_h (Phycoerythrobilin:ferredoxin oxidoreductase): 2 Oxidized ferredoxin + (3Z)-Phycoerythrobilin = 2 Reduced ferredoxin + 2 H+ + 15,16-Dihydrobiliverdin
